Positive regulation of gluconeogenesis 1 (Mouse)
GO-CAM causal activity model. Organism: Mus musculus.
Sourced from: R-HSA-9634600
Gene products: Fbp1, G6pc1, Gpi1, Pfkfb1, Prkaca, Slc37a4

Steps, upstream to downstream:
1. cAMP-dependent protein kinase activity, enabled by Prkaca [direct assay: PMID 23292513]
   part of: positive regulation of gluconeogenesis [PMID 23292513]
   directly positively regulates (+) step 2 (Pfkfb1 fructose-2,6-bisphosphate 2-phosphatase activity) [direct assay: PMID 23292513]
2. fructose-2,6-bisphosphate 2-phosphatase activity, enabled by Pfkfb1 [sequence orthology: PMID 1339450]
   input: beta-D-fructofuranose 2,6-bisphosphate [PMID 1339450]
   part of: positive regulation of gluconeogenesis [PMID 6265919]
   directly positively regulates (+) step 3 (Fbp1 fructose 1,6-bisphosphate 1-phosphatase activity) [sequence orthology: PMID 6265919]
   provides input for step 4 (Gpi1 glucose-6-phosphate isomerase activity)
3. fructose 1,6-bisphosphate 1-phosphatase activity, enabled by Fbp1 [mutant phenotype: PMID 30150719]
   part of: gluconeogenesis [PMID 30150719]
   small-molecule inhibitor (-): beta-D-fructofuranose 2,6-bisphosphate [PMID 30150719]
   provides input for step 4 (Gpi1 glucose-6-phosphate isomerase activity)
4. glucose-6-phosphate isomerase activity, enabled by Gpi1 [direct assay: PMID 6986434]
   part of: gluconeogenesis [PMID 31891762]
   provides input for step 5 (Slc37a4 glucose 6-phosphate:phosphate antiporter activity)
5. glucose 6-phosphate:phosphate antiporter activity, enabled by Slc37a4 [genetic interaction: PMID 17006547]
   part of: gluconeogenesis [PMID 28973635]
   provides input for step 6 (G6pc1 glucose-6-phosphatase activity)
6. glucose-6-phosphatase activity, enabled by G6pc1 [direct assay: PMID 8407995]
   part of: gluconeogenesis [PMID 33359667]
7. positive regulation of gluconeogenesis
   positively regulates (+) gluconeogenesis [direct assay: PMID 23292513]